PNMA8B (Homo sapiens): relations recorded in Comparative Toxicogenomics Database

PNMA8B is affected by acrylamide [PMID 32763439]; benzo[a]pyrene [PMID 27901495]; bisphenol A [PMID 31601247]; fulvestrant [PMID 31601247]; gold molecular entity [PMID 34973136]; iron dichloride [PMID 35984750]; lead(0) [PMID 28903495]; silicon dioxide [PMID 34973136]; sunitinib [PMID 31533062].